SNF8 (SGD:S000005923)
GO-CAM causal activity model. Organism: Saccharomyces cerevisiae S288C.

Annotated activities:
- SNF8 acts in protein targeting to vacuole [mutant phenotype: PMID 12194858]
- SNF8 has no recorded molecular function [no data found: GO_REF:0000015]
- SNF8 acts in ATP export [mutant phenotype: PMID 26585826]
- SNF8 acts in negative regulation of transcription by RNA polymerase II (happens during cellular response to glucose stimulus) [mutant phenotype: PMID 7785322]
Other statements:
- SNF8 (part of ESCRT II complex) [direct assay: PMID 12194858]